iSF_1195: Biomass and maintenance functions
Organism: Shigella flexneri 2a str. 301
4 reactions and 2 genes.

- 0.000223 10-Formyltetrahydrofolate [cytosol] + 0.000223 2-Demethylmenaquinol 8 [cytosol] + 2.5e-05 [2Fe-2S] iron-sulfur cluster [cytosol] + 0.000248 [4Fe-4S] iron-sulfur cluster [cytosol] + 0.000223 5-Methyltetrahydrofolate [cytosol] + 0.000279 Acetyl-CoA [cytosol] + 0.000223 Adenosylcobalamin [cytosol] + 0.499149 L-Alanine [cytosol] + 0.000223 S-Adenosyl-L-methionine [cytosol] + 0.28742 L-Arginine [cytosol] + 0.234232 L-Asparagine [cytosol] + 0.234232 L-Aspartate [cytosol] + 54.12 ATP [cytosol] + 0.000116 Bis-molybdopterin guanine dinucleotide [cytosol] + 2e-06 Biotin [cytosol] + 0.004952 Calcium [cytosol] + 0.000223 Chorismate [cytosol] + 0.004952 Chloride [cytosol] + 0.002944 Cardiolipin (tetrahexadecanoyl, n-C16:0) [periplasm] + 0.00229 Cardiolipin (tetrahexadec-9-enoyl, n-C16:1) [periplasm] + 0.00118 Cardiolipin (tetraoctadec-11-enoyl, n-C18:1) [periplasm] + 0.000168 Coenzyme A [cytosol] + 2.4e-05 Co2+ [cytosol] + 0.008151 Core oligosaccharide lipid A [extracellular space] + 0.129799 CTP [cytosol] + 0.000674 Copper [cytosol] + 0.088988 L-Cysteine [cytosol] + 0.024805 DATP [cytosol] + 0.025612 DCTP [cytosol] + 0.025612 DGTP [cytosol] + 0.024805 DTTP [cytosol] + 0.000223 Enterochelin [cytosol] + 0.000223 Flavin adenine dinucleotide oxidized [cytosol] + 0.006388 Fe2+ [cytosol] + 0.007428 Iron (Fe3+) [cytosol] + 0.255712 L-Glutamine [cytosol] + 0.255712 L-Glutamate [cytosol] + 0.595297 Glycine [cytosol] + 0.154187 Glycogen [cytosol] + 0.000223 Reduced glutathione [cytosol] + 0.209121 GTP [cytosol] + 48.7529 H2O [cytosol] + 0.000223 Heme O [cytosol] + 0.092056 L-Histidine [cytosol] + 0.282306 L-Isoleucine [cytosol] + 0.18569 Potassium [cytosol] + 0.437778 L-Leucine [cytosol] + 3e-06 Lipoate (protein bound) [cytosol] + 0.333448 L-Lysine [cytosol] + 3.1e-05 Malonyl CoA [cytosol] + 0.149336 L-Methionine [cytosol] + 0.008253 Magnesium [cytosol] + 0.000223 5,10-Methylenetetrahydrofolate [cytosol] + 0.000658 Manganese [cytosol] + 7e-06 Molybdate [cytosol] + 7e-06 Molybdopterin cytosine dinucleotide [cytosol] + 7e-06 Molybdopterin guanine dinucleotide [cytosol] + 0.000223 Menaquinol 8 [cytosol] + 0.001345 Two linked disacharide tripeptide murein units (uncrosslinked, middle of chain) [periplasm] + 0.000605 Two disacharide linked murein units, tripeptide crosslinked tetrapeptide (A2pm->D-ala) (middle of chain) [periplasm] + 0.005381 Two linked disacharide tetrapeptide murein units (uncrosslinked, middle of chain) [periplasm] + 0.005448 Two disacharide linked murein units, tetrapeptide corsslinked tetrapeptide (A2pm->D-ala) (middle of chain) [periplasm] + 0.000673 Three disacharide linked murein units (tetrapeptide crosslinked tetrapeptide (A2pm->D-ala) & tetrapeptide corsslinked tetrapeptide (A2pm->D-ala)) (middle of chain) [periplasm] + 0.001787 Nicotinamide adenine dinucleotide [cytosol] + 4.5e-05 Nicotinamide adenine dinucleotide - reduced [cytosol] + 0.000112 Nicotinamide adenine dinucleotide phosphate [cytosol] + 0.000335 Nicotinamide adenine dinucleotide phosphate - reduced [cytosol] + 0.012379 Ammonium [cytosol] + 0.000307 Nickel [cytosol] + 0.012366 Phosphatidylethanolamine (dihexadecanoyl, n-C16:0) [cytosol] + 0.031798 Phosphatidylethanolamine (dihexadecanoyl, n-C16:0) [periplasm] + 0.009618 Phosphatidylethanolamine (dihexadec-9enoyl, n-C16:1) [cytosol] + 0.024732 Phosphatidylethanolamine (dihexadec-9enoyl, n-C16:1) [periplasm] + 0.004957 Phosphatidylethanolamine (dioctadec-11-enoyl, n-C18:1) [cytosol] + 0.012747 Phosphatidylethanolamine (dioctadec-11-enoyl, n-C18:1) [periplasm] + 0.005707 Phosphatidylglycerol (dihexadecanoyl, n-C16:0) [cytosol] + 0.004892 Phosphatidylglycerol (dihexadecanoyl, n-C16:0) [periplasm] + 0.004439 Phosphatidylglycerol (dihexadec-9-enoyl, n-C16:1) [cytosol] + 0.003805 Phosphatidylglycerol (dihexadec-9-enoyl, n-C16:1) [periplasm] + 0.002288 Phosphatidylglycerol (dioctadec-11-enoyl, n-C18:1) [cytosol] + 0.001961 Phosphatidylglycerol (dioctadec-11-enoyl, n-C18:1) [periplasm] + 0.180021 L-Phenylalanine [cytosol] + 0.000223 Protoheme [cytosol] + 0.214798 L-Proline [cytosol] + 0.03327 Putrescine [cytosol] + 0.000223 Pyridoxal 5'-phosphate [cytosol] + 0.000223 Ubiquinol-8 [cytosol] + 0.000223 Riboflavin [cytosol] + 0.209684 L-Serine [cytosol] + 0.000223 Siroheme [cytosol] + 0.004126 Sulfate [cytosol] + 0.006744 Spermidine [cytosol] + 9.8e-05 Succinyl-CoA [cytosol] + 0.000223 5,6,7,8-Tetrahydrofolate [cytosol] + 0.000223 Thiamine diphosphate [cytosol] + 0.246506 L-Threonine [cytosol] + 0.055234 L-Tryptophan [cytosol] + 0.133993 L-Tyrosine [cytosol] + 5.5e-05 Undecaprenyl diphosphate [cytosol] + 0.140101 UTP [cytosol] + 0.411184 L-Valine [cytosol] + 0.000324 Zinc [cytosol] -> 53.95 ADP [cytosol] + 53.95 H+ [cytosol] + 53.9459 Phosphate [cytosol] + 0.749831 Diphosphate [cytosol]. E. coli biomass objective function (iJO1366) - WT - with 53.95 GAM estimate, no gene assigned.
- 0.000223 10-Formyltetrahydrofolate [cytosol] + 2.6e-05 [2Fe-2S] iron-sulfur cluster [cytosol] + 0.000223 2-Octaprenyl-6-hydroxyphenol [cytosol] + 0.00026 [4Fe-4S] iron-sulfur cluster [cytosol] + 0.513689 L-Alanine [cytosol] + 0.000223 S-Adenosyl-L-methionine [cytosol] + 0.295792 L-Arginine [cytosol] + 0.241055 L-Asparagine [cytosol] + 0.241055 L-Aspartate [cytosol] + 54.1248 ATP [cytosol] + 0.000122 Bis-molybdopterin guanine dinucleotide [cytosol] + 2e-06 Biotin [cytosol] + 0.005205 Calcium [cytosol] + 0.005205 Chloride [cytosol] + 0.000576 Coenzyme A [cytosol] + 2.5e-05 Co2+ [cytosol] + 0.133508 CTP [cytosol] + 0.000709 Copper [cytosol] + 0.09158 L-Cysteine [cytosol] + 0.026166 DATP [cytosol] + 0.027017 DCTP [cytosol] + 0.027017 DGTP [cytosol] + 0.026166 DTTP [cytosol] + 0.000223 Flavin adenine dinucleotide oxidized [cytosol] + 0.006715 Fe2+ [cytosol] + 0.007808 Iron (Fe3+) [cytosol] + 0.26316 L-Glutamine [cytosol] + 0.26316 L-Glutamate [cytosol] + 0.612638 Glycine [cytosol] + 0.215096 GTP [cytosol] + 48.6015 H2O [cytosol] + 0.094738 L-Histidine [cytosol] + 0.290529 L-Isoleucine [cytosol] + 0.195193 Potassium [cytosol] + 0.019456 KDO(2)-lipid IV(A) [extracellular space] + 0.450531 L-Leucine [cytosol] + 0.343161 L-Lysine [cytosol] + 0.153686 L-Methionine [cytosol] + 0.008675 Magnesium [cytosol] + 0.000223 5,10-Methylenetetrahydrofolate [cytosol] + 0.000691 Manganese [cytosol] + 7e-06 Molybdate [cytosol] + 0.013894 Two disacharide linked murein units, pentapeptide crosslinked tetrapeptide (A2pm->D-ala) (middle of chain) [periplasm] + 0.001831 Nicotinamide adenine dinucleotide [cytosol] + 0.000447 Nicotinamide adenine dinucleotide phosphate [cytosol] + 0.013013 Ammonium [cytosol] + 0.000323 Nickel [cytosol] + 0.017868 Phosphatidylethanolamine (dihexadecanoyl, n-C16:0) [cytosol] + 0.045946 Phosphatidylethanolamine (dihexadecanoyl, n-C16:0) [periplasm] + 0.054154 Phosphatidylethanolamine (dihexadec-9enoyl, n-C16:1) [cytosol] + 0.02106 Phosphatidylethanolamine (dihexadec-9enoyl, n-C16:1) [periplasm] + 0.185265 L-Phenylalanine [cytosol] + 0.000223 Protoheme [cytosol] + 0.221055 L-Proline [cytosol] + 0.000223 Pyridoxal 5'-phosphate [cytosol] + 0.000223 Riboflavin [cytosol] + 0.215792 L-Serine [cytosol] + 0.000223 Siroheme [cytosol] + 0.004338 Sulfate [cytosol] + 0.000223 5,6,7,8-Tetrahydrofolate [cytosol] + 0.000223 Thiamine diphosphate [cytosol] + 0.253687 L-Threonine [cytosol] + 0.056843 L-Tryptophan [cytosol] + 0.137896 L-Tyrosine [cytosol] + 5.5e-05 Undecaprenyl diphosphate [cytosol] + 0.144104 UTP [cytosol] + 0.423162 L-Valine [cytosol] + 0.000341 Zinc [cytosol] -> 53.95 ADP [cytosol] + 53.95 H+ [cytosol] + 53.9457 Phosphate [cytosol] + 0.773903 Diphosphate [cytosol]. E. coli biomass objective function (iJO1366) - core - with 53.95 GAM estimate, no gene assigned.
- ATP + H2O -> ADP + H+ + Phosphate in the cytosol. ATP maintenance requirement (EC 3.6.1.5, 3.6.3.34, 3.6.3.20, 3.6.3.53, 3.6.3.8, 3.6.3.32, 3.6.4.12, 3.6.3.48, 3.6.3.40, 3.6.3.9, 3.6.3.23, 3.6.3.22, 3.6.3.54, 3.6.3.1, 3.6.1.8, 3.6.3.29, 3.6.3.17, 3.6.3.50, 3.6.3.39, 3.6.3.19, 3.6.3.4, 3.6.3.35, 3.6.3.16, 3.6.4.4, 3.6.3.37, 3.6.4.8, 3.6.3.31, 3.6.3.6, 3.6.4.5, 3.6.3.52, 3.6.3.2, 3.6.3.14, 3.6.3.51, 3.6.3.25, 3.6.3.38, 3.6.3.33, 3.6.3.43, 3.6.4.10, 3.6.4.13, 3.6.3.3, 3.6.3.10, 3.6.3.24, 3.6.3.44, 3.6.3.15, 3.6.3.5, 3.6.1.3, 3.6.1.15, 3.6.4.2, 3.6.4.3, 3.6.3.42, 3.6.3.11, 3.6.3.28, 3.6.3.30, 3.6.4.1, 3.6.4.11, 3.6.3.47, 3.6.4.6, 3.6.3.36, 3.6.3.21, 3.6.3.12, 3.6.3.18, 3.6.3.26, 3.6.3.27, 3.6.3.7, 3.6.4.9, 3.6.4.7, 3.6.3.46, 3.6.3.41, 3.6.3.49), no gene assigned.
- ATP + H2O -> ADP + H+ + Phosphate in the cytosol. Nucleoside-triphosphatase (ATP) (EC 3.6.1.5, 3.6.3.34, 3.6.3.20, 3.6.3.53, 3.6.3.8, 3.6.3.32, 3.6.4.12, 3.6.3.48, 3.6.3.40, 3.6.3.9, 3.6.3.23, 3.6.3.22, 3.6.3.54, 3.6.3.1, 3.6.1.8, 3.6.3.29, 3.6.3.17, 3.6.3.50, 3.6.3.39, 3.6.3.19, 3.6.3.4, 3.6.3.35, 3.6.3.16, 3.6.4.4, 3.6.3.37, 3.6.4.8, 3.6.3.31, 3.6.3.6, 3.6.4.5, 3.6.3.52, 3.6.3.2, 3.6.3.14, 3.6.3.51, 3.6.3.25, 3.6.3.38, 3.6.3.33, 3.6.3.43, 3.6.4.10, 3.6.4.13, 3.6.3.3, 3.6.3.10, 3.6.3.24, 3.6.3.44, 3.6.3.15, 3.6.3.5, 3.6.1.3, 3.6.1.15, 3.6.4.2, 3.6.4.3, 3.6.3.42, 3.6.3.11, 3.6.3.28, 3.6.3.30, 3.6.4.1, 3.6.4.11, 3.6.3.47, 3.6.4.6, 3.6.3.36, 3.6.3.21, 3.6.3.12, 3.6.3.18, 3.6.3.26, 3.6.3.27, 3.6.3.7, 3.6.4.9, 3.6.4.7, 3.6.3.46, 3.6.3.41, 3.6.3.49), encoded by hscC or yjeQ.

Genes: hscC, yjeQ